Pathway figure: miRNA target genes of hsa-miR 29a-3p, hsa-miR-132-3p, hsa-miR-25a-3p and hsa-miR-92a-3p involved in KEGG pathways
Paper: In Silico Analysis of miRNA-Regulated Pathways in Spinocerebellar Ataxia Type 7. Verónica Marusa Borgonio-Cuadra, et al. Curr Issues Mol Biol. 2025 Mar;47(3). PMC11941346, F4
Automatic matches of the figure's words to Homo sapiens gene names (unchecked): ACTA1, ACTA2, ACTB, ACTC1, ACTG1, ACTG2, HELLS, ATM, CUX1, CYTIP, CRTAP, GNAS, TNFRSF11A

Caption: miRNA target genes of hsa-miR 29a-3p, hsa-miR-132-3p, hsa-miR-25a-3p and hsa-miR-92a-3p involved in KEGG pathways. The KEGG pathway shows target genes of miRNAs obtained using the miRNet 2.0 platform. In each pathway, the top 10 hub genes are shown, and we highlight genes de-regulated in the transcriptome of the mouse model for SCA7 that are target molecules of the 4 miRNAs. Panel (a) shows target genes in the actin cytoskeleton. Panel (b) shows target genes in the RNA transport pathway. Panel (c) shows target genes in the apoptosis pathway. Panel (d) shows target genes in the dopaminergic synapse pathway. In the bottom-right corner, the intensity of the colors of hub genes indicates their ranking position: the dark orange genes have the most significant Maximal Clique Centrality (MCC) values and thus are hub genes of greater importance in the network; the light-yellow ones have lower MCC values and thus are hub genes of lower importance in the network. Genes outlined in red represent the overlapping genes between those identified as de-regulated in the transcriptome of the mouse-SCA7 model and those predicted in silico for each pathway
